amidase
Rhea reaction RHEA:34371

Enzyme classification: EC 3.5.1.4, amidase
Equation: indole-3-acetamide + H2O = (indol-3-yl)acetate + NH4(+)
Left side:
- indole-3-acetamide: CHEBI:16031; formula C10H10N2O, charge 0; SMILES NC(=O)Cc1c[nH]c2ccccc12
- H2O [water]: CHEBI:15377; formula H2O, charge 0; SMILES O
Right side:
- (indol-3-yl)acetate [indole-3-acetate]: CHEBI:30854; formula C10H8NO2, charge -1; SMILES O=C([O-])Cc1c[nH]c2ccccc12
- NH4(+) [ammonium]: CHEBI:28938; formula H4N, charge 1; SMILES [NH4+]
Reaction SMILES (left to right): NC(=O)CC1=CNC2=CC=CC=C12.[H]O[H]>>O=C([O-])CC1=CN/C2=C\C=C/C=C\12.[H][N+]([H])([H])[H]
Status: approved, chemically balanced.
Gene Ontology function: GO:0043864 indoleacetamide hydrolase activity
Cross-references: MetaCyc RXNN-404; KEGG R03096
Specific form of: a monocarboxylic acid amide + H2O = a monocarboxylate + NH4(+) (RHEA:12020)

Enzymes curated in Swiss-Prot (1 proteins, 1 organisms):
- Arabidopsis thaliana (Mouse-ear cress): AMI1, Amidase 1 (Q9FR37; physiological direction left-to-right; experimental; PMID:12620340)

Literature: PMID:12620340
